Organism: Homo sapiens
Source: PhosphoSitePlus regulatory sites

Modified sites with a known effect (2):
- T205 O-GlcNAc: GDLTAAVtKTVGTAL | process: translation, inhibited | PMID 37945829
- S229 O-GlcNAc: TNSVPPVsSAAPKPT | process: translation, inhibited | PMID 37945829

Protein: YTHDF3 (YTH N6-methyladenosine RNA binding protein F3)
Protein type: RNA-binding
UniProt: Q7Z739
